Proposed model of maternal combination exposed diet effects on cardiac network signaling in offspring
Maternal High Fat Diet and Diabetes Disrupts Transcriptomic Pathways That Regulate Cardiac Metabolism and Cell Fate in Newborn Rat Hearts. Claudia C. Preston, et al. Front Endocrinol (Lausanne). 2020;11:570846. PMC7527411, Figure 7

Proposed model of maternal combination exposed diet effects on cardiac network signaling in offspring. This illustrative schematic depicts the metabolic pathways in which the triad of maternal hyperglycemia, hyperlipidemia, and fetal hyperinsulinemia leads to an increased mitochondrial biogenesis, autophagy, and a shift from glycolysis to gluconeogenesis. This occurs via a downregulated PI3K/AKT pathway and increased PGC1α expression amongst uninhibited MAPK activity. AKT, protein kinase B; AMPK, 5′ adenosine monophosphate-activated protein kinase; FGF, fibroblast growth factor; GLUT4, glucose transporter type 4; GSK3β, glycogen synthase kinase 3 beta; MAPK, mitogen-activated protein kinase; mTOR, mammalian target of rapamycin; NF-kB, nuclear factor kappa-light-chain-enhancer of activated B cells; PGC1α, PPARG coactivator 1 alpha; PPARg, peroxisome proliferator activated receptor gamma; Ras, proto-oncogene protein p21.

Possible Homo sapiens genes, matched automatically to the figure's text: MTOR, GSK3B, PPARG
